# AURKA (aurora kinase A)

Organism: Homo sapiens
Source: PhosphoSitePlus kinase-substrate dataset
Notation: residue and position, then seven residues on each side, with modifiable residues in lower case

Substrates (75):
- ALDH1A1 (aldehyde dehydrogenase 1 family member A1): T493 yTEVkTVtVkISQKN (in vivo and in vitro); T442 kDIDKAItISSALQA in Aldedh (in vivo and in vitro); T267 KSNLKRVtLELGGKS in Aldedh (in vivo and in vitro)
- AR (androgen receptor): T282 VPPAVRPtPCAPLAE in Androgen_recep (in vivo and in vitro); S293 PLAECKGsLLDDsAG in Androgen_recep (in vivo and in vitro)
- ARHGEF2 (Rho/Rac guanine nucleotide exchange factor 2): S886 PVDPRRRsLPAGDAL (in vivo and in vitro)
- ARPC1B (actin related protein 2/3 complex subunit 1B): T21 HAWNkDRtQIAICPN (in vivo)
- AURKA (aurora kinase A): S67 QAQkLVssHkPVQNQ (in vitro); T287 HAPSsRRttLCGtLD in Pkinase (in vitro); Y148 kGkFGNVyLAREKQS in Pkinase (in vitro); S266 PENLLLGsAGELKIA in Pkinase (in vitro); S278 KIADFGWsVHAPSsR in Pkinase (in vitro); S226 YRELQKLskFDEQRT in Pkinase (in vitro); T16 IsGPVkAtAPVGGPk (in vitro); S10 RsKENCIsGPVkAtA (in vitro); S41 QNPLPVNsGQAQRVL (in vitro); S98 PLNNTQKskQPLPsA (in vitro); S342 QETYKRIsRVEFTFP in Pkinase (in vitro); S104 KskQPLPsAPENNPE (in vitro); S83 QKQLQATsVPHPVsR (in vitro); S391 TANSSKPsNCQNKES (in vitro); T288 APSsRRttLCGtLDy in Pkinase (in vivo and in vitro); T288 APSsRRttLCGtLDy in Pkinase (in vivo, mouse kinase)
- AURKAIP1 (aurora kinase A interacting protein 1): S70 MLVPRKMsVSPLESW (in vivo and in vitro)
- BCL2L11 (BCL2 like 11): S98 RSssGyFsFDTDRsP (in vivo and in vitro); S93 SsLLSRSssGyFsFD (in vivo and in vitro); S94 sLLSRSssGyFsFDT (in vivo and in vitro)
- BRCA1 (BRCA1 DNA repair associated): S308 KAEFCNKskQPGLAR (in vivo and in vitro)
- CDC25B (cell division cycle 25B): S353 VQNkRRRsVtPPEEQ in M-inducer_phosp (in vivo and in vitro)
- CENPA (centromere protein A): S7 _MGPRRRsRKPEAPR in Histone (in vitro)
- CETN2 (centrin 2): S170 LRIMkKTsLY_____ (in vivo and in vitro)
- CPAP (centrosome assembly and centriole elongation protein): S467 LKCSNRksLsPsGLK (in vivo and in vitro)
- CRMP1 (collapsin response mediator protein 1): T101 RAALVGGttMIIDHV in Amidohydro_1 (in vitro); T102 AALVGGttMIIDHVV in Amidohydro_1 (in vitro)
- DCTN1 (dynactin subunit 1): S19 TPSGSrMsAEAsArP (in vitro)
- DLGAP5 (DLG associated protein 5): S627 VKLFsGLsVssEGPs (in vitro); S725 CLssERMsLPLLAGG (in vitro); S830 QEHARHIsFGGNLIt (in vitro); S757 EGMELNSsItSQDVL (in vitro)
- ESR1 (estrogen receptor 1): S167 GGRERLAsTNDkGSM in Oest_recep (in vivo and in vitro); S305 IkRSkkNsLALSLtA (in vivo and in vitro)
- FADD (Fas associated via death domain): S203 MsWNsDAsTSEAS__ (in vivo and in vitro)
- FAF1 (Fas associated factor 1): S291 DVHMVsDsDGDDFED (in vivo and in vitro); S289 ITDVHMVsDsDGDDF (in vivo and in vitro)
- FANCA (FA complementation group A): S165 HSMFSRLsFCQELWK (in vivo and in vitro)
- GMNN (geminin DNA replication inhibitor): T25 NSSVPRRtLkMIQPS in Geminin (in vivo and in vitro)
- GSK3B (glycogen synthase kinase 3 beta): S9 SGRPRttsFAEsCkP (in vivo and in vitro)
- H3C1 (H3 clustered histone 1): S10 tkQtArkstGGkAPr in Histone (in vivo and in vitro)
- HAUS8 (HAUS augmin like complex subunit 8): S20 ATGPTNsssAKKKDK (in vivo and in vitro); S19 PATGPTNsssAKKKD (in vivo and in vitro)
- HNRNPK (heterogeneous nuclear ribonucleoprotein K): S379 syAGGrGsyGDLGGP (in vivo and in vitro)
- KCTD12 (potassium channel tetramerization domain containing 12): S243 ITVCGKTsLAkEVFG (in vivo); S200 PLLtPsQsLDGsRRs (in vivo)
- KIF4A (kinesin family member 4A): T799 PPKLRRRtFsLTEVR (in vivo and in vitro)
- LATS2 (large tumor suppressor kinase 2): S83 ALREIRysLLPFANE (in vivo and in vitro); S380 ATLARRDsLQKPGLE (in vivo and in vitro)
- LDHB (lactate dehydrogenase B): S162 PkHrVIGsGCNLDsA (in vivo and in vitro)
- LIMK1 (LIM domain kinase 1): T508 PDRKKRYtVVGNPYW in PK_Tyr_Ser-Thr (in vivo and in vitro); S307 DRsPGAGsLGsPAsQ (in vivo and in vitro)
- LIMK2 (LIM domain kinase 2): T494 kATTKKRtLRKNDRK in PK_Tyr_Ser-Thr (in vivo and in vitro); T505 NDRKKRYtVVGNPYW in PK_Tyr_Ser-Thr (in vivo and in vitro); S283 EGtLRRRsLRRsNsI (in vivo and in vitro)
- MAP9 (microtubule associated protein 9): S625 RKQKKRHsFLESEAL (in vivo and in vitro); S305 AVEKSKEsQVTADDL (in vitro)
- MAPRE3 (microtubule associated protein RP/EB family member 3): S176 MQTSGRLsNVAPPCI (in vivo and in vitro)
- MBD3 (methyl-CpG binding domain protein 3): S85 RQRVRyDssNQVKGk in MBDa (in vivo and in vitro); S24 REEVPRRsGLSAGHR in MBD (in vivo and in vitro)
- MCM2 (minichromosome maintenance complex component 2): S220 NVFkERIsDMCkENR in MCM_N (in vitro)
- MCRS1 (microspherule protein 1): S36 AGQkRAssQALGTIP (in vivo and in vitro); S35 LAGQkRAssQALGTI (in vivo and in vitro)
- MYBBP1A (MYB binding protein 1a): S1303 ARKKARLsLVIRsPs (in vitro)
- NDC80 (NDC80 kinetochore complex component): S44 kPtFGkLsINkPtsE (in vitro); S55 PtsERkVsLFGkRts in Ndc80_HEC (in vivo and in vitro); S69 sGHGsRNsQLGIFss in Ndc80_HEC (in vivo and in vitro)
- NEDD1 (NEDD1 gamma-tubulin ring complex targeting factor): S405 FDDtGKssLGDMFsP (in vivo and in vitro)
- NEDD9 (neural precursor cell expressed, developmentally down-regulated 9): S296 PVARRHQsLsPNHPP (in vitro)
- NFKBIA (NFKB inhibitor alpha): S63 PQEVPRGsEPWkQQL (in vitro); S262 QLTWGRPsTRIQQQL (in vitro); S32 LLDDRHDsGLDsMkD (in vitro)
- NPM1 (nucleophosmin 1): S125 AVEEDAEsEDEEEED (in vivo and in vitro)
- NSD2 (nuclear receptor binding SET domain protein 2): S56 SkAQLSSsLQEGVMQ (in vivo)
- NUMA1 (nuclear mitotic apparatus protein 1): S1887 tRssARRsQAGVsSG (in vitro); T1811 tRsARRRttQIINIt (in vitro); S2047 kQADRRQsMAFsILN (in vitro); S1883 YrPttRssARRsQAG (in vitro); T2084 sPNtRSGtRRsPRIA (in vitro); T1812 RsARRRttQIINItM (in vitro); S1969 QEtLRRAsMQPIQIA (in vitro); T1804 FLDsGrKtRsARRRt (in vitro); S2087 tRSGtRRsPRIATTT (in vitro); S1991 RQQRkRVsLEPHQGP (in vitro)
- NUSAP1 (nucleolar and spindle associated protein 1): S240 VPPRGRLsVAstPIs in NUSAP (in vivo)
- PARD3 (par-3 family cell polarity regulator): S962 SSRsGREsVSTAsDQ (in vivo and in vitro)
- PAX8 (paired box 8): S209 DQDSCRLsIDSQSSS (in vivo); T277 TLDDGkAtLTPSNTP (in vivo)
- PHB2 (prohibitin 2): S39 VAyGVREsVFTVEGG (in vivo)
- PHLDA1 (pleckstrin homology like domain family A member 1): S95 PLCLLRVsLLCALRA (in vivo)
- PIN1 (peptidylprolyl cis/trans isomerase, NIMA-interacting 1): S16 PGWEkRMsRSSGRVy in WW (in vivo and in vitro)
- PKD2 (polycystin 2, transient receptor potential cation channel): S829 HSSRRRGsISSGVSY (in vitro)
- PKM (pyruvate kinase M1/2): T45 PPItARNtGIICtIG in PK (in vivo and in vitro)
- PLK1 (polo like kinase 1): T210 YDGERKktLCGtPNy in Pkinase (in vivo and in vitro)
- POU6F1 (POU class 6 homeobox 1): S197 kLDITPKsAQKLKPV in Pou (in vivo and in vitro)
- PSEN2 (presenilin 2): S19 EVCDERTsLMsAEsP (in vitro)
- RALA (RAS like proto-oncogene A): S194 NGKKKRKsLAKRIRE (in vivo)
- RASSF1 (Ras association domain family member 1): S203 TsVRRRtsFYLPKDA in RA (in vivo and in vitro); T202 GTsVRRRtsFYLPKD in RA (in vivo and in vitro)
- RBBP8 (RB binding protein 8, endonuclease): S593 IPLRPREsLETENVL (in vivo and in vitro); S327 ELPtRVssPVFGATS (in vivo)
- RUNX3 (RUNX family transcription factor 3): T14 PSTSRRFtPPsPAFP (in vivo); T173 YHRAIkVtVDGPREP in Runt (in vivo)
- SDCBP (syndecan binding protein): T200 RPFERTItMHKDSTG in PDZ; Peptidase_M50 (in vivo and in vitro); S131 kIGLRLKsIDNGIFV in PDZ; Peptidase_M50 (in vivo and in vitro)
- SECISBP2L (SECIS binding protein 2 like): T573 IAKLKRPtALKKVIL (in vivo and in vitro)
- SIRT1 (sirtuin 1): T344 GkLLRNYtQNIDTLE in SIR2 (in vivo and in vitro)
- SKI (SKI proto-oncogene): S383 LsAFRPWsPAVSASE (in vitro); S326 RRVPRVssEPPASIR (in vitro)
- SOX8 (SRY-box transcription factor 8): S327 SAPSASAsPTETGPP (in vivo and in vitro)
- SPAG5 (sperm associated antigen 5): S115 IsStPkTsEEAVDPL (in vivo and in vitro)
- SPIN1 (spindlin 1): S124 RVAtSRIsDAHLADt (in vivo and in vitro); S109 LNkDERVsALEVLPD (in vivo and in vitro)
- TACC3 (transforming acidic coiled-coil containing protein 3): S558 ESALRKQsLyLkFDP (in vivo and in vitro)
- TIFA (TRAF interacting protein with forkhead associated domain): T9 tSFEDADtEEtVTCL (in vivo and in vitro)
- TP53 (tumor protein p53): S106 sQkTYQGsYGFrLGF in P53 (in vivo and in vitro); S215 DrNtFrHsVVVPyEP in P53 (in vivo and in vitro); S315 LPNNtsssPQPkkkP (in vivo and in vitro)
- TP73 (tumor protein p73): S235 DPVTGRQsVVVPYEP in P53 (in vivo and in vitro)
- TPX2 (TPX2 microtubule nucleation factor): S121 PAQPQRRsLRLsAQk (in vivo and in vitro); S125 QRRsLRLsAQkDLEQ (in vivo and in vitro)
- VHL (von Hippel-Lindau tumor suppressor): S72 SVNsREPsQVIFCNr in VHL (in vivo and in vitro)
- WDR62 (WD repeat domain 62): S49 LRRRtRLstAsEEtV (in vivo); T50 RRRtRLstAsEEtVQ (in vivo); S33 PARRGQssPPPAPPI (in vitro); S32 VPARRGQssPPPAPP (in vitro)
- WWC1 (WW and C2 domain containing 1): S539 tsLsPRSsLSsPSPP (in vivo and in vitro)
- YAP1 (Yes1 associated transcriptional regulator): S397 tyHSRDEstDsGLsM (in vivo and in vitro)
- YY1 (YY1 transcription factor): S365 EGCGkRFsLDFNLRT in zf-C2H2 (in vivo and in vitro)
